Biosynthetic pathway of isofumigaclavine A in P
Clavine Alkaloids Gene Clusters of Penicillium and Related Fungi: Evolutionary Combination of Prenyltransferases, Monooxygenases and Dioxygenases. Juan F. Martín, et al. Genes (Basel). 2017 Dec;8(12):342. PMC5748660, F3

Biosynthetic pathway of isofumigaclavine A in P. roqueforti and fumigaclavine C in N. fumigata. The ifgH gene for the festuclavine hydroxylase, labelled with an asterisk, is not located in any of the two isofumigaclavine clusters of P. roqueforti. The names of the genes in N. fumigata are indicated below the names of the P. roqueforti genes.
